2,3-O-phytanyl-sn-glycero-1-phosphoserine (cpd15861) in ModelSEED biochemistry

formula C46H93NO8P, charge -1, mass 818.0

BiGG dpgps

Formed in:
- 8 NADPH + 8 H+ + 2,3-di-O-geranylgeranyl-sn-glyceroserine <=> 8 NADP + 2,3-O-phytanyl-sn-glycero-1-phosphoserine (rxn10444)
Consumed in:
- H+ + 2,3-O-phytanyl-sn-glycero-1-phosphoserine <=> CO2 + 2,3-O-phytanyl-sn-glycero-1-phosphoethanolamine (rxn10440)